# PIL5 regulon

Organism: Arabidopsis thaliana
Source: PlantRegMap

Targets (5):
- POR C (AT1G03630), protochlorophyllide oxidoreductase C: FunTFBS, literature, motif, motif_CE, motif_DGF (seed coat)
- BIM2 (AT1G69010), BES1-interacting Myc-like protein 2: FunTFBS, literature, motif, motif_CE, motif_DGF (seed coat)
- ABI5 (AT2G36270), Basic-leucine zipper (bZIP) transcription factor family protein: FunTFBS, literature, motif, motif_CE, motif_DGF (seed coat)
- CRF3 (AT5G53290), cytokinin response factor 3: FunTFBS, literature, motif, motif_CE, motif_DGF (seedling)
- SNRK2.3 (AT5G66880), sucrose nonfermenting 1(SNF1)-related protein kinase 2.3: FunTFBS, literature, motif, motif_CE, motif_DGF (seedling)

Regulator gene: AT2G20180, phytochrome interacting factor 3-like 5
